CENPF: pathway-derived functional interactions
Reactome functional interaction network. Organism: Homo sapiens.

- CENPF is acted on by [catalysis, same complex, shared input] PLK1.
- CENPF is acted on by [catalysis] CCNB1, CCNB2, CDK1, ESPL1.
- CENPF is functionally linked, without direction, to [same complex, same reaction, shared input] CDC42, DIAPH2.
- CENPF is functionally linked, without direction, to [same complex, shared input] AHCTF1, AURKB, B9D2, BIRC5, BUB1, BUB1B, BUB3, CDC20, CDCA5, CDCA8, CENPA, CENPC, CENPE, CENPH, CENPI, CENPK, CENPL, CENPM, CENPN, CENPO, CENPP, CENPQ, CENPS, CENPT, CENPU, CKAP5, CLASP1, CLASP2, CLIP1, DSN1, DYNC1H1, DYNC1I1, DYNC1I2, DYNC1LI1, DYNC1LI2, DYNLL1, DYNLL2, EML4, ERCC6L, INCENP, ITGB3BP, KIF18A, KIF2A, KIF2B, KIF2C, KNL1, KNTC1, MAD1L1, MAD2L1, MAPRE1, MIS12, NDC80, NDE1, NDEL1, NSL1, NUDC, NUF2, NUP107, NUP133, NUP160, NUP37, NUP43, NUP85, NUP98, PAFAH1B1, PDS5A, PDS5B, PMF1, PPP1CC, RAD21, RANBP2, RANGAP1, RCC2, RPS27, SEC13, SEH1L, SGO1, SGO2, SKA1, SKA2, SMC1A, SMC3, SPC24, SPC25, SPDL1, STAG1, STAG2, TAOK1, WAPL, XPO1, ZW10, ZWILCH, ZWINT.